Organism: Homo sapiens
Source: iPTMnet

Substrates (phosphorylation sites) (1):
- BECN1 (beclin 1): S90 (SIGNOR); PMID 31696776

Enzyme: STYK1 (STY kinase 1)
